Beta-oxidation of very long chain fatty acids

Organism: Homo sapiens
Source: Reactome R-HSA-390247; GO: fatty acid beta-oxidation using acyl-CoA oxidase (GO:0033540)

Part of: Peroxisomal lipid metabolism

Linear fatty acids containing more than 18 carbons are broken down by beta-oxidation in peroxisomes to yield acetyl-CoA and medium chain-length fatty acyl CoA's such as octanoyl-CoA (Wanders and Waterham 2006).
PMID: 16756494

Steps, following the curated links (steps without a link are placed after those that make their inputs):

Step 1. Peroxisomal uptake of very long-chain fatty acyl CoA
ABCD1 (ATP-binding cassette sub-family D member 1) mediates the ATP-dependent, coupled peroxisomal import and hydrolysis of cytosolic very long chain fatty-acyl-CoA to form peroxisomal very long-chain fatty acid and CoASH (Kawaguchi et al. 2021; van Roermund et al. 2011; van Roermund et al. 2012).
Reaction: VLCFA-CoA [cytosol] + 2 H2O [cytosol] + ATP [cytosol] => VLCFA [peroxisomal matrix] + ADP [cytosol] + CoA-SH [cytosol] + 2 H+ [cytosol]
Catalyst: ABCD1 homodimer [peroxisomal membrane], ATPase-coupled transmembrane transporter activity (EC 7.2.2)
Where:
  VLCFA-CoA = very long-chain fatty acyl-CoA(4-)
  VLCFA = very long-chain fatty acid anion
  CoA-SH = coenzyme A(4-)
  ABCD1 homodimer = complex of 2 ABCD1
PMID: 21145416, 22493507, 33500543
Leads to: step 2

Step 2. SLC27A2-mediated ligation of peroxisomal fatty acid and CoASH
SLC27A1 (Long-chain fatty acid transport protein 1) catalyzes the ATP-dependent ligation of a very long-chain fatty acid and CoASH to form a very long-chain fatty acyl-CoA (Steinberg et al. 1999).
Reaction: CoA-SH + VLCFA + ATP(4-) => VLCFA-CoA + AMP + PPi
Compartment: peroxisomal matrix
Catalyst: SLC27A2 [peroxisomal membrane], very long-chain fatty acid-CoA ligase activity
PMID: 10198260
Leads to: step 3

Step 3. ACOX1 oxidizes C26:0 CoA
Peroxisomal ACOX1 catalyzes the reaction of hexacosanoyl-CoA and O2 to form trans-2,3-dehydrohexacosanoyl-CoA and H2O2. The active form of the enzyme is a homodimer with FAD as a cofactor (Chu et al. 1995). Mutations in the ACOX1 gene are asociated with accumulation of very long chain fatty acids. Two isoforms of ACOX1, generated by alternative splicing are known; a mutation affecting specifically the second isoform blocks the oxidation of very long chain fatty acids (Ferdinandusse et al. 2007).
Reaction: C26:0 CoA + O2 => trans-2-hexacosenoyl-CoA + H2O2
Compartment: peroxisomal matrix
Catalyst: ACOX1 dimer, acyl-CoA oxidase activity (EC 1.3.3.6)
Where:
  C26:0 CoA = hexacosanoyl-CoA(4-)
  ACOX1 dimer = complex of 2 ACOX1:FAD complex
  ACOX1:FAD complex = complex of ACOX1-2, FAD(3-)
PMID: 7876265, 17458872
Leads to: step 6

Step 4. EHHADH hydrates trans-2,3-dehydrohexacosanoyl-CoA
Peroxisomal EHHADH catalyzes the reaction of trans-2,3-dehydrohexacosanoyl-CoA and H2O to form 3-hydroxyhexacosanoyl-CoA. The enzyme is bifunctional - an aminoterminal domain catalyzes the dehydrogenation of a variety of 3-hydroxyacyl-CoA's and a carboxyterminal domain catalyzes the hydration of a variety of trans-2,3-dehydroacyl-CoA's, the reaction annotated here. The properties of the human enzyme are inferred from studies of its mouse and rat homologues and from enzymatic stdies of mutant yeast cells expressing the cloned human enzyme (Chen et al. 1991, Ferdinandusse et al. 2004; Houten et al. 2012; Lalwani et al. 1981; Osumi & Hashimoto 1979). The enzyme can also act on fatty dicarboxylic acids (not annotated here) (Houten et al, 2012).
Reaction: trans-2-hexacosenoyl-CoA + H2O => 3-hydroxyhexacosanoyl-CoA
Compartment: peroxisomal matrix
Catalyst: EHHADH, 3-hydroxyacyl-CoA dehydratase activity (EC 4.2.1.150, 4.2.1.74)
Where:
  3-hydroxyhexacosanoyl-CoA = (R)-3-hydroxyhexacosanoyl-CoA(4-)
PMID: 15060085, 6798973, 22534643, 486181, 1651711
Leads to: step 7, step 5

Step 5. EHHADH dehydrogenates 3-hydroxyhexacosanoyl-CoA
Peroxisomal EHHADH catalyzes the reaction of 3-hydroxyhexacosanoyl-CoA and NAD+ to form 3-ketohexacosanoyl-CoA and NADH + H+. The enzyme is bifunctional - an aminoterminal domain catalyzes the dehydrogenation of a variety of 3-hydroxyacyl-CoA's, the reaction annotated here, and a carboxyterminal domain catalyzes the hydration of a variety of trans-2,3-dehydroacyl-CoA's. The properties of the human enzyme are inferred from studies of its mouse and rat homologues and from enzymatic studies of mutant yeast cells expressing the cloned human enzyme (Chen et al. 1991, Ferdinandusse et al. 2004; Houten et al. 2012; Lalwani et al. 1981; Osumi & Hashimoto 1979). The enzyme can also act on fatty dicarboxylic acids (not annotated here) (Houten et al, 2012).
Reaction: 3-hydroxyhexacosanoyl-CoA + NAD => H+ + NADH + 3-oxohexacosanoyl-CoA
Compartment: peroxisomal matrix
Catalyst: EHHADH, (3S)-3-hydroxyacyl-CoA dehydrogenase (NAD+) activity (EC 1.1.1.35)
PMID: 15060085, 6798973, 22534643, 486181, 1651711
Leads to: step 8
Leads on, in another pathway, to: MDH1 reduces OA (in Malate-aspartate shuttle)

Step 6. HSD17B4 hydrates trans-2,3-dehydrohexacosanoyl-CoA
Peroxisomal HSD17B4 dimer catalyzes the reaction of trans-2,3-dehydrohexacosanoyl-CoA and H2O to form 3-hydroxyhexacosanoyl-CoA. The enzyme is bifunctional - an aminoterminal domain catalyzes the dehydrogenation of a variety of 3-hydroxyacyl-CoA's and a carboxyterminal domain catalyzes the hydration of a variety of trans-2,3-dehydroacyl-CoA's, the reaction annotated here (Jiang et al. 1996, 1997). Defects in the enzyme are associated with a severe disorder of peroxisomal fatty acid metabolism in humans (Ferdinandusse et al. 2006).
Reaction: trans-2-hexacosenoyl-CoA + H2O => 3-hydroxyhexacosanoyl-CoA
Compartment: peroxisomal matrix
Catalyst: HSD17B4 dimer, 3-hydroxyacyl-CoA dehydratase activity (EC 4.2.1.150, 4.2.1.74)
Where:
  HSD17B4 dimer = complex of 2 HSD17B4(1-736)
PMID: 9089413, 16385454, 8902629
Leads to: step 7

Step 7. HSD17B4 dehydrogenates 3-hydroxyhexacosanoyl-CoA
Peroxisomal HSD17B4 dimer catalyzes the reaction of 3-hydroxyhexacosanoyl-CoA and NAD+ to form 3-ketohexacosanoyl-CoA and NADH + H+. The enzyme is bifunctional - an aminoterminal domain catalyzes the dehydrogenation of a variety of 3-hydroxyacyl-CoA's, the reaction annotated here, and a carboxyterminal domain catalyzes the hydration of a variety of trans-2,3-dehydroacyl-CoA's (Jiang et al. 1996, 1997). Defects in the enzyme are associated with a severe disorder of peroxisomal fatty acid metabolism in humans (Ferdinandusse et al. 2006).
Reaction: 3-hydroxyhexacosanoyl-CoA + NAD => H+ + NADH + 3-oxohexacosanoyl-CoA
Compartment: peroxisomal matrix
Catalyst: HSD17B4 dimer, (3S)-3-hydroxyacyl-CoA dehydrogenase (NAD+) activity (EC 1.1.1.35)
PMID: 9089413, 16385454, 8902629
Leads to: step 8
Leads on, in another pathway, to: MDH1 reduces OA (in Malate-aspartate shuttle)

Step 8. 3-oxohexacosanoyl-CoA + CoA => acetyl-CoA + tetracosanoyl-CoA
Peroxisomal ACAA1 catalyzes the reaction of 3-ketohexacosanoyl-CoA and CoASH to form tetracosanoyl-CoA + acetyl-CoA (Bout et al. 1991).
Reaction: CoA-SH + 3-oxohexacosanoyl-CoA => lignoceryl-CoA + Ac-CoA
Compartment: peroxisomal matrix
Catalyst: ACAA1, acetyl-CoA C-acyltransferase activity (EC 2.3.1.16)
Where:
  lignoceryl-CoA = tetracosanoyl-CoA(4-)
  Ac-CoA = acetyl-CoA(4-)
PMID: 1679347
Leads to: step 9
Leads on, in another pathway, to: acetyl-CoA + H2O => acetate + CoASH + H+ (in Beta-oxidation of pristanoyl-CoA); acetyl-CoA + carnitine => acetylcarnitine + CoASH (in Beta-oxidation of pristanoyl-CoA)

Step 9. Beta-oxidation of tetradecenoyl-CoA to octanoyl-CoA
In eight cycles of beta-oxidation mediated by the same enzyme activities responsible for the conversion of hexacosanoyl-CoA to tetracosenoyl-CoA, the latter molecule is converted to octanoyl-CoA. Eight molecules each of O2, H2O, NAD+, and CoASH are consumed in the process and eight molecules of H2O2 and NADH + H+ are generated, together with eight molecules of acetyl-CoA (Wanders and Waterham 2006).
Reaction: 8 CoA-SH + 8 H2O + 8 NAD + 8 O2 + lignoceryl-CoA => 8 H+ + 8 NADH + Octanoyl-CoA + 8 H2O2 + 8 Ac-CoA
Compartment: peroxisomal matrix
PMID: 16756494
Leads on, in another pathway, to: acetyl-CoA + H2O => acetate + CoASH + H+ (in Beta-oxidation of pristanoyl-CoA); acetyl-CoA + carnitine => acetylcarnitine + CoASH (in Beta-oxidation of pristanoyl-CoA)

Step 10. Peroxisomal ACOT4,6,8 hydrolyse MCFA-CoA, LCFA-CoA
The maintenance/regulation of cellular levels of free fatty acids and fatty acyl-CoAs (the activated form of free fatty acids) is extremely important, as imbalances in lipid metabolism can have serious consequences for human health.
Free fatty acids can act as detergents to disrupt membranes so their generation is normally tightly regulated to states where they will be rapidly consumed or sequestered. Acyl-coenzyme A (CoA) thioesterases (ACOTs) hydrolyse medium- to long-chain fatty acyl-CoAs (of C12-C18 lengths) (MCFA-CoA, LCFA-CoA) to their corresponding free fatty acids (MCFA, LCFA) and CoASH. ACOTs located in peroxisomes are ACOT4, 6 and 8 (Hunt et al. 2006, Hunt et al. 2002).
Reaction: MCFA-CoA, LCFA-CoA + H2O => CoA-SH + MCFA, LCFA + H+
Compartment: peroxisomal matrix
Catalyst: ACOT4,8, fatty acyl-CoA hydrolase activity (EC 3.1.2.20)
Where:
  MCFA-CoA, LCFA-CoA = any of LCFA-CoA, MCFA-CoA
  LCFA-CoA = long-chain fatty acyl-CoA(4-)
  MCFA-CoA = medium-chain fatty acyl-CoA(4-)
  MCFA, LCFA = any of LCFA, MCFA
  LCFA = long-chain fatty acid anion
  MCFA = medium-chain fatty acid anion
  ACOT4,8 = any of ACOT4, ACOT8
PMID: 11673457, 16940157

Step 11. H(+) + malonyl-CoA => acetyl-CoA + CO2
Carboxylation of acetyl-CoA and decarboxylation of malonyl-CoA are two processes that can control the amount of the signal transducer malonyl-CoA in the cell. The decarboxylation is catalysed by MCD enzyme in the peroxisomal matrix (Sacksteder et al, 1999).
Reaction: H+ + Malonyl-CoA => CO2 + Ac-CoA
Compartment: peroxisomal matrix
Catalyst: MLYCD(40-493), malonyl-CoA decarboxylase activity (EC 4.1.1.9)
PMID: 10455107

Step 12. (3Z)-octenoyl-CoA => (2E)-octenoyl-CoA
ECI2 in the peroxisome matrix catalyzes the isomerizeation of 3Z-enoyl-CoA to 2E-enoyl-CoA. The active form of the enzyme is a homotrimer (Onwukwe et al. 2015). The reaction annotated here, involving octenoyl-CoA isomers is the one originally characterized by Geisbrecht et al. (1999), although the enzyme is active on enoyl-CoAs of a range of chain lengths.
Reaction: 3Z-octenoyl-CoA => 2E-octenoyl-CoA
Compartment: peroxisomal matrix
Catalyst: ECI2 trimer, delta(3)-delta(2)-enoyl-CoA isomerase activity (EC 5.3.3.8)
Where:
  3Z-octenoyl-CoA = cis-3-octenoyl-CoA(4-)
  2E-octenoyl-CoA = trans-oct-2-enoyl-CoA(4-)
  ECI2 trimer = complex of 3 ECI2
PMID: 10419495, 25515061

Step 13. DECR2 reduces a (2E,4E)-dienoyl-CoA to a 4,5-saturated-(3E)-enoyl-CoA
Saturated and unsaturated fats can undergo beta-oxidation in the mitochondrion and peroxisomes. The only major difference known so far is that peroxisomes can process linear as well as branched unsaturated fatty acid enoyl-CoA esters with much longer chains (>C20) when compared with the mitochondrion. Peroxisomal 2,4-dienoyl-CoA reductase (DECR2) mediates the reduction of long-chain enoyl-CoA esters (2,3-dienoyl-CoA) to form 4,5-saturated-(3E)-enoyl-CoA esters (De Nys et al. 2001, Hua et al. 2012). DECR2 functions as an auxiliary enzyme for fatty acid beta-oxidation where very long-chain and long-chain fatty acids are shortened in peroxisomes and shuttled to the mitochondrion for complete degradation.
Reaction: NADPH + H+ + (2E,4E)-dienoyl-CoA => NADP+ + 4,5-saturated-(3E)-enoyl-CoA(4-)
Compartment: peroxisomal matrix
Catalyst: DECR2 [peroxisomal membrane], trans-2-enoyl-CoA reductase (NADPH) activity (EC 1.3.1.38)
Where:
  (2E,4E)-dienoyl-CoA = trans,trans-2,4-dienoyl-CoA(4-)
  4,5-saturated-(3E)-enoyl-CoA(4-) = 4-saturated-trans-3-enoyl-CoA(4-)
PMID: 11514237, 22745130

Participating genes (11): ABCD1, ACAA1, ACOT4, ACOT8, ACOX1, DECR2, ECI2, EHHADH, HSD17B4, MLYCD, SLC27A2